MAP3K10
Organism: Homo sapiens
Modification: phosphorylation
Protein name: Mitogen-activated protein kinase kinase kinase 10

Substrates and sites (the sources may list a subunit or partner of the modifying enzyme):
1. CEACAM1: Ser508 [HPRD, KEA, PhosphoSite, phosphoELM; PMID 11850617]
2. DYRK2: Thr381 [PhosphoSite]; Ser449 [KEA, PhosphoSite; PMID 18455992]
3. TCF3: Ser341 [PhosphoSite, SIGNOR; PMID 19801649]; Ser352 [PhosphoSite, SIGNOR; PMID 19801649]; Thr355 [HPRD, PhosphoSite, SIGNOR, phosphoELM; PMID 19801649]; Ser359 [PhosphoSite, SIGNOR; PMID 19801649]; Ser379 [HPRD, PhosphoSite, SIGNOR, phosphoELM; PMID 19801649]